Reaction: H2O + Rab1b-GTP <-> Phosphate + Rab1b-GDP (SABIO-RK)

Homo sapiens: Acting on GTP to facilitate cellular and subcellular movement (EC 3.6.5), RAB1B (Q9H0U4), TBC1D20 (Q96BZ9). Source: Reversible phosphocholination of Rab proteins by Legionella pneumophila effector proteins (PMID 22307087).
  Rab1b-GTP + H2O => Rab1b-GDP + Phosphate
Legionella pneumophila: Acting on GTP to facilitate cellular and subcellular movement (EC 3.6.5), lepB (Q5ZSM7), RAB1B (Q9H0U4). Source: Reversible phosphocholination of Rab proteins by Legionella pneumophila effector proteins (PMID 22307087).
  Rab1b-GTP + H2O => Phosphate + Rab1b-GDP